# TUBGCP6
Organism: Homo sapiens

Complexes listed under this subunit:
MZT1, TUBGCP6 [PDB; PDB:6m33]